# dolichyl-P-Man:Man5GlcNAc2-PP-dolichol alpha-1,3-mannosyltransferase
EC 2.4.1.258
Class: Transferases > Glycosyltransferases > Hexosyltransferases
Systematic name: dolichyl beta-D-mannosyl-phosphate:alpha-D-Man-(1->2)-alpha-D-Man-(1->2)-alpha-D-Man-(1->3)-[alpha-D-Man-(1->6)]-beta-D-Man-(1->4)-beta-D-GlcNAc-(1->4)-alpha-D-GlcNAc-diphosphodolichol 3-alpha-D-mannosyltransferase (configuration-inverting)
Also called: Man5GlcNAc2-PP-Dol mannosyltransferase; ALG3; dolichyl-P-Man:Man(5)GlcNAc(2)-PP-dolichyl mannosyltransferase; Not56-like protein; Alg3 alpha-1,3-mannosyl transferase; Dol-P-Man:Man5GlcNAc2-PP-Dol alpha-1,3-mannosyltransferase; dolichyl beta-D-mannosyl phosphate:D-Man-alpha-(1->2)-D-Man-alpha-(1->2)-D-Man-alpha-(1->3)-[D-Man-alpha-(1->6)]-D-Man-beta-(1->4)-D-GlcNAc-beta-(1->4)-D-GlcNAc-diphosphodolichol alpha-1,3-mannosyltransferase

## Reaction
  dolichyl beta-D-mannosyl phosphate + alpha-D-Man-(1->2)-alpha-D-Man-(1->2)-alpha-D-Man-(1->3)-[alpha-D-Man-(1->6)]-beta-D-Man-(1->4)-beta-D-GlcNAc-(1->4)-alpha-D-GlcNAc-diphosphodolichol = alpha-D-Man-(1->2)-alpha-D-Man-(1->2)-alpha-D-Man-(1->3)-[alpha-D-Man-(1->3)-alpha-D-Man-(1->6)]-beta-D-Man-(1->4)-beta-D-GlcNAc-(1->4)-alpha-D-GlcNAc-diphosphodolichol + dolichyl phosphate

## Reactions in KEGG
  Dolichyl phosphate D-mannose + G00006 <=> Dolichyl phosphate + G10595 (R06258)

## Substrates
  dolichyl beta-D-mannosyl phosphate; alpha-D-Man-(1->2)-alpha-D-Man-(1->2)-alpha-D-Man-(1->3)-[alpha-D-Man-(1->6)]-beta-D-Man-(1->4)-beta-D-GlcNAc-(1->4)-alpha-D-GlcNAc-diphosphodolichol

## Products
  alpha-D-Man-(1->2)-alpha-D-Man-(1->2)-alpha-D-Man-(1->3)-[alpha-D-Man-(1->3)-alpha-D-Man-(1->6)]-beta-D-Man-(1->4)-beta-D-GlcNAc-(1->4)-alpha-D-GlcNAc-diphosphodolichol; dolichyl phosphate

## Pathways
  N-Glycan biosynthesis (map00510)
  Various types of N-glycan biosynthesis (map00513)
  Metabolic pathways (map01100)

## Comment
  The formation of N-glycosidic linkages of glycoproteins involves the ordered assembly of the common Glc3Man9GlcNAc2 core-oligosaccharide on the lipid carrier dolichyl diphosphate. Early mannosylation steps occur on the cytoplasmic side of the endoplasmic reticulum with GDP-Man as donor, the final reactions from Man5GlcNAc2-PP-dolichol to Man9Glc-NAc2-PP-dolichol on the lumenal side use dolichyl beta-D-mannosyl phosphate. The first step of this assembly pathway on the luminal side of the endoplasmic reticulum is catalysed by ALG3.

## Orthologs
  alpha-1,3-mannosyltransferase (ALG3, K03845): human ALG3; budding yeast ALG3; Arabidopsis ALG3

## History
  EC 2.4.1.258 created 1976 as EC 2.4.1.130, part transferred 2011 to EC 2.4.1.258, modified 2012

## References
  Sharma CB et al. Biosynthesis of lipid-linked oligosaccharides in yeast: the ALG3 gene encodes the Dol-P-Man:Man5GlcNAc2-PP-Dol mannosyltransferase. Biol Chem 382:321-8 (2001) PMID:11308030
  Cipollo JF and Trimble RB. The accumulation of Man(6)GlcNAc(2)-PP-dolichol in the Saccharomyces cerevisiae Deltaalg9 mutant reveals a regulatory role for the Alg3p alpha1,3-Man middle-arm  addition in downstream oligosaccharide-lipid and glycoprotein glycan processing. J Biol Chem 275:4267-77 (2000) PMID:10660594
